One subsystem of Zymomonas mobilis ZM4 (BioModels BIOMD0000001088), a genome-scale metabolic model of Zymomonas mobilis: 2 reactions and 2 genes.
The model assigns no subsystems; reactions are grouped by the KEGG pathway of their KEGG reaction, so a group may be only a fragment of its pathway.

reaction | equation | compartment | EC | gene rule | PMID
ribulose-phosphate 3-epimerase | D-Ribulose 5-phosphate <=> D-Xylulose 5-phosphate | cytoplasm | 5.1.3.1 | Q5NRL2 [ZMO0018] | -
UDPglucose 6-dehydrogenase | H2O;Water + 2 NAD+; NAD; Nicotinamide adenine dinucleotide; DPN; Diphosphopyridine nucleotide; Nadide; beta-NAD+ + UDP-glucose; UDPglucose; UDP-D-glucose; Uridine diphosphate glucose; UDP-alpha-D-glucose => 2 NADH; DPNH; Reduced nicotinamide adenine dinucleotide + 3 H+;Hydron + UDP-glucuronate; UDPglucuronate; UDP-D-glucuronate; UDP-alpha-D-glucuronate | cytoplasm | 1.1.1.22 | Q5NPB7 [ZMO0819] | -

Genes: Q5NRL2, Q5NPB7

Subsystem: Pentose and glucuronate interconversions